Pathway figure: MiR-30a significantly promotes cell apoptosis by regulating several relevant effectors
Paper: MiR-30a: A Novel Biomarker and Potential Therapeutic Target for Cancer. Lin-hong Jiang, et al. J Oncol. 2018;2018:5167829. PMC6106977, F2
Possible Homo sapiens genes, matched automatically to the figure's text: EZH2, RPA1, MTDH, KPNB1, PTEN
Possible Mus musculus genes, matched automatically to the figure's text: Ezh2, Rpa1, Mtdh, Kpnb1, Pten

Caption: MiR-30a significantly promotes cell apoptosis by regulating several relevant effectors. MiR-30a is also involved in the controlling processes by Bcl-2, autophagy, increasing p53 expression, and inhibiting DNA replication. In addition, miR-30a induces cell apoptosis by MTDH/PTEN/AKT pathway.
